isochorismatase
Rhea reaction RHEA:11112

Enzyme classification: EC 3.3.2.1, isochorismatase
Equation: isochorismate + H2O = (2S,3S)-2,3-dihydroxy-2,3-dihydrobenzoate + pyruvate
Participants:
- isochorismate [isochorismate(2−)]: CHEBI:29780; formula C10H8O6, charge -2; SMILES C=C(O[C@H]1C=CC=C(C(=O)[O-])[C@@H]1O)C(=O)[O-]
- H2O [water]: CHEBI:15377; formula H2O, charge 0; SMILES O
- (2S,3S)-2,3-dihydroxy-2,3-dihydrobenzoate: CHEBI:58764; formula C7H7O4, charge -1; SMILES O=C([O-])C1=CC=C[C@H](O)[C@H]1O
- pyruvate: CHEBI:15361; formula C3H3O3, charge -1; SMILES CC(=O)C(=O)[O-]
Reaction SMILES (left to right): C=C(O[C@H]1C=CC=C(C(=O)[O-])[C@@H]1O)C(=O)[O-].[H]O[H]>>O=C([O-])C1=CC=C[C@H](O)[C@H]1O.CC(=O)C(=O)[O-]
Status: approved, chemically balanced.
Gene Ontology function: GO:0008908 isochorismatase activity
Cross-references: EcoCyc ISOCHORMAT-RXN; MetaCyc ISOCHORMAT-RXN; KEGG R03037

Enzymes curated in Swiss-Prot (10 proteins, 10 organisms):
- Escherichia coli (strain K12): entB, Enterobactin synthase component B (P0ADI4; experimental; PMID:16632253, PMID:2139796, PMID:9214294, PMID:9485415)
- Phytophthora sojae (strain P6497) (Soybean stem and root rot agent) (Phytophthora megasperma f. sp. glycines): Isc1, Secreted isochorismatase effector Isc1 (G4YEI5; experimental; PMID:25156390)
- Verticillium dahliae (strain VdLs.17 / ATCC MYA-4575 / FGSC 10137) (Verticillium wilt): ISC1, Secreted isochorismatase effector ISC1 (G2X4M1; experimental; PMID:25156390)
- Bacillus subtilis (strain 168): dhbB, Isochorismatase (P45743)
- Escherichia coli O157:H7: entB, Enterobactin synthase component B (P0ADI5; by similarity)
- Pseudomonas chlororaphis (Pseudomonas aureofaciens): phzA, Probable isochorismatase (Q51518)
- Shigella flexneri: entB, Enterobactin synthase component B (P0ADI6; by similarity)
- Vibrio cholerae serotype O1 (strain ATCC 39315 / El Tor Inaba N16961): vibB, Vibriobactin-specific isochorismatase (P0C6D3)
- Vibrio cholerae serotype O1 (strain ATCC 39541 / Classical Ogawa 395 / O395): vibB, Vibriobactin-specific isochorismatase (A5F3F4)
- Vibrio vulnificus (strain CMCP6): venB, Probable isochorismatase (P74965)

Literature: PMID:4306838, PMID:2139796, PMID:9214294, PMID:16632253, PMID:25156390
